MNXR155378: Efflux of cerivastatin-M23 into bile

Reaction: H(+) (MNXM1) [side 1] + ADP (MNXM40333) [side 1] + Cerivastatin-M23 (MNXM744668) [side 2] + phosphate (MNXM9) [side 1] = ATP (MNXM3) [side 1] + Cerivastatin-M23 (MNXM744668) [side 1] + H2O (WATER) [side 1]
Mass and charge balanced. Transport between compartments.
Compounds:
- H(+) (MNXM1; mnx:PROTON), H, charge 1, SMILES [H+]
- ADP (MNXM40333; chebi:456216), C10H12N5O10P2, charge -3, SMILES NC1=NC=NC2=C1N=CN2[C@@H]1O[C@H](COP(=O)([O-])OP(=O)([O-])[O-])[C@@H](O)[C@H]1O
- Cerivastatin-M23 (MNXM744668; biggM:crvsm23), C25H31FNNaO6, charge 0, SMILES COCC1=C(C2=CC=C(F)C=C2)C(/C=C/C(O)CC(O)C(=O)O[Na])=C(C(C)C)N=C1C(C)CO
- phosphate (MNXM9; chebi:43474), HO4P, charge -2, SMILES [H]OP(=O)([O-])[O-]
- ATP (MNXM3; chebi:30616), C10H12N5O13P3, charge -4, SMILES NC1=NC=NC2=C1N=CN2[C@@H]1O[C@H](COP(=O)([O-])OP(=O)([O-])OP(=O)([O-])[O-])[C@@H](O)[C@H]1O
- H2O (WATER; mnx:WATER), H2O, charge 0, SMILES [H]O[H]

The same reaction in each source database:
- BiGG CRVSM23teb (Efflux of cerivastatin-M23 into bile): ADP C10H12N5O10P2 [cytosol] + H+ [cytosol] + Phosphate [cytosol] + Cerivastatin-M23 [extracellular] = ATP C10H12N5O13P3 [cytosol] + H2O H2O [cytosol] + Cerivastatin-M23 [cytosol]
